ATF-2 transcription factor network
Source: NCI Pathway Interaction Database, through Pathway Commons. Organism: Homo sapiens.
Genes (57): ACHE, ARG1, ATF2, ATF3, BCL2, BCL2L1, BRCA1, CBFB, CCNA2, CCND1, CDK4, COL24A1, CREB1, CSRP2, CUL3, CXCL8, DDIT3, DUSP1, DUSP10, DUSP5, DUSP8, EP300, ESR1, FOS, GADD45A, HBG2, HES1, HRK, IFNG, IL23A, IL6, INS, JDP2, JUN, JUNB, JUND, KAT5, MACROH2A1, MAPK11, MAPK14, MAPK8, MAPK9, MMP2, NF1, NOS2, PDGFRA, PLAU, POU2F1, PPARGC1A, PRKCA, RB1, RUVBL2, SELE, SERPINB5, SOCS3, TGFB2, TH
Pathway Commons derived these pairs by rule from the database's reactions. Any PMIDs belong to those reactions, and may not test the pair.

Relations between its molecules:
Each of ATF2, CUL3 changes the state of KAT5 [PMID 18397884].
MAPK11 controls phosphorylation of ATF2 [PMID 7535770, 7737129, 7737130, 7824938, 7839144, 10085140 and 80 more].
MAPK14 controls phosphorylation of ATF2 [PMID 7535770, 7737129, 7737130, 7824938, 7839144, 9763608 and 84 more].
MAPK8 controls phosphorylation of ATF2 [PMID 7535770, 7737129, 7737130, 7824938, 9169478, 9317150 and 81 more].
MAPK9 controls phosphorylation of ATF2 [PMID 7535770, 7737129, 7737130, 7824938, 7839144, 9317150 and 82 more].
PRKCA controls phosphorylation of ATF2 [PMID 9436983, 19176525].
Each of MAPK11, MAPK14, MAPK8, MAPK9 controls transport of ATF2 [PMID 7535770, 7737130, 7824938, 10085140, 10777545, 15304344 and 5 more].
ATF2 controls expression of ACHE [PMID 18385943]; ARG1 [PMID 19592489, 20032511]; ATF3 [PMID 12833146, 19255142, 19822663]; BCL2L1 [PMID 20507983]; BCL2 [PMID 17219413, 30090515]; CBFB [PMID 17158955]; CCNA2 [PMID 9511728, 10777595, 12121977]; CCND1 [PMID 7559524, 9990041, 10201372, 10318916, 10500157, 11243864 and 13 more]; CDK4 [PMID 20181929]; COL24A1 [PMID 16373341]; CSRP2 [PMID 18387947]; CXCL8 [PMID 17036053, 30090515]; DDIT3 [PMID 10982836, 11231009, 14630918, 17267404, 18396163, 19822663]; DUSP10, DUSP5, DUSP8 [PMID 17699753]; DUSP1 [PMID 17699753, 20702711]; ESR1 [PMID 18247370]; GADD45A, SERPINB5 [PMID 17189429, 17700520]; HBG2 [PMID 19861239]; HES1 [PMID 20067572]; HRK [PMID 19255142, 19304750]; IFNG [PMID 8943243]; IL23A [PMID 18802055, 19592489]; IL6 [PMID 10037779, 26763395]; INS [PMID 17337306]; JUN [PMID 7737130, 8382609, 9436983, 12052888, 15068801, 16511568 and 2 more]; MMP2 [PMID 17079470, 17258390]; NOS2 [PMID 12048217]; PDGFRA [PMID 10364225]; PLAU [PMID 7624151, 9409785, 10454570]; PPARGC1A [PMID 10643692, 10713165, 12563009, 12808457, 15767263, 23201126 and 11 more].
ATF2 controls expression of RB1 [PMID 18638549]; SELE [PMID 9006914]; SOCS3 [PMID 19422799]; TGFB2 [PMID 1641004, 11566021]; TH [PMID 12196528].
BRCA1 controls expression of GADD45A [PMID 17189429, 17700520, 25522274].
CREB1 controls expression of BCL2 [PMID 8758925, 10542244, 12070310, 12086670, 12789290, 15920759 and 10 more]; CCND1 [PMID 7559524, 9990041, 10201372, 10318916, 10500157, 10915780 and 12 more].
EP300 controls expression of JUN [PMID 9436983, 12052888, 19176525].
FOS controls expression of PLAU [PMID 7624151, 9409785, 9671463, 10454570, 16474180, 18535250 and 1 more].
JDP2 controls expression of DDIT3 [PMID 10982836, 11231009, 14630918, 17267404, 18396163, 19822663]; JUN [PMID 9436983, 12052888, 19176525].
JUN controls expression of ACHE [PMID 18385943]; ARG1 [PMID 19592489, 20032511]; ATF3 [PMID 12833146, 19255142, 19822663]; BCL2L1 [PMID 20507983]; COL24A1 [PMID 16373341]; DUSP1 [PMID 17699753, 19585511, 20702711]; ESR1 [PMID 18247370]; HBG2 [PMID 19861239]; HES1 [PMID 20067572]; HRK [PMID 19255142, 19304750]; IFNG [PMID 7759501, 8623163, 8943243, 9558063, 11786644, 11801649 and 4 more]; IL23A [PMID 18802055, 19592489]; PLAU [PMID 1923525, 7624151, 9409785, 9671463, 10454570, 15558021 and 4 more]; SELE [PMID 9006914].
JUNB controls expression of CBFB [PMID 17158955]; CCNA2 [PMID 12121977, 17347653].
JUND controls expression of CCNA2 [PMID 9511728, 17347653]; CDK4 [PMID 20181929]; CXCL8 [PMID 15256456, 17036053]; PLAU [PMID 9409785].
MACROH2A1 controls expression of CXCL8 [PMID 17036053].
Each of NF1, POU2F1 controls expression of GADD45A [PMID 17189429, 17700520].
Found in complexes with one another: ATF2, BRCA1, NF1, POU2F1.
Found in complexes with one another: ATF2, ESR1, JUN [PMID 11477071, 14681455, 20102225, 23661758, 28186491, 31799611].
Found in complexes with one another: ATF2, JUND, MACROH2A1 [PMID 14681455, 20102225, 23661758, 28186491, 31799611].
Found in complexes with one another: ATF2, CREB1.
Found in complexes with one another: ATF2, EP300.
Found in complexes with one another: ATF2, JDP2 [PMID 11231009, 14681455, 23661758, 28186491, 31799611].
Found in complexes with one another: ATF2, JUNB [PMID 14681455, 20102225, 23661758, 28186491, 31799611].
Found in complexes with one another: ATF2, RUVBL2.
Found in complexes with one another: FOS, JUN [PMID 7816143, 8628277, 9334186, 9443941, 9510247, 9732876 and 8 more].